butylbenzyl phthalate (part 1 of 2)
Homo sapiens, Comparative Toxicogenomics Database, MeSH C027561

Butylbenzyl phthalate results in increased expression of mRNA:
- AFG1L, ALKAL1, CEP126, CERS3, CR1, CRIPTO, CYP4Z1, EDNRA, ESRRB, FNBP1L, GDF11, GSTZ1, HAVCR2, KRT86, KU-MEL-3, LACC1, LEF1, LINC00474, LMO1, OR7G2, PCDHGA4, PCSK2, PDGFRA, PDGFRB, PER2, POU4F2, RXFP2, SEC24A, SPACA5, SRD5A2, SZT2, TNFRSF11B, TPK1, VEGFD, ZFHX2, ZNF610, ZNF683 (PMID 22905168)
- ABCC2, ABCC3, ABCC4, ABCG2 (PMID 35739735)
- AHR, ARNT, CYP1B1 (PMID 22138065)
- CCND1, MYC, PCNA (PMID 30243731)
- GREB1, PGR, TFF1 (PMID 35307500)
- BCL2, ESR2 (PMID 31016752)
- MIR19A, MIR19B1 (PMID 29864457)
- CXCL8 (PMID 23724284)
- HDAC6 (PMID 22552774)
- MIR137 (PMID 28298639)
- PDP2 (PMID 31629899)
- S1PR3 (PMID 27129165)
- SLC5A5 (PMID 16257484)

Butylbenzyl phthalate results in decreased expression of mRNA:
- ADH4, ALX1, ANXA13, BRWD1, COL9A3, FABP4, IL13, LGI3, MS4A1, MYL5, MYOD1, PITX2, PPARG, PTPRC, SLC5A12, SRC, SSX3, SUSD2, CRIPTO, TLR2, VSX1, ZIC3 (PMID 28298639)
- GABPB1, NRF1, PPARGC1A, SIRT1, SIRT3 (PMID 26520405)
- CDKN1A, PTEN (PMID 29864457)
- ARNT2 (PMID 21771643)
- CDKN2A (PMID 35487445)
- COMT (PMID 24040167)
- ESR1 (PMID 30851587)
- LAMP3 (PMID 20678512)
- MIR15B (PMID 31629899)
- MIR34A (PMID 30243731)
- MIR655 (PMID 31212022)
- TP53 (PMID 31016752)

Butylbenzyl phthalate results in increased expression of protein:
- ABCB1, CYP3A4, MMP3, PLAU (PMID 33965509)
- AHR, ARNT, CYP1A1, CYP1B1 (PMID 22138065)
- ATM, MMP2, MMP9 (PMID 31212022)
- HDAC6, THY1, VIM (PMID 22552774)
- CCND1, PCNA (PMID 29864457)
- MYC (PMID 30243731)
- PDK4 (PMID 31629899)
- PTGS2 (PMID 25081364)

Butylbenzyl phthalate binds to protein:
- PPARA, PPARD, PPARG, RXRA, RXRB, RXRG (PMID 23843199)
- ESR1, ESR2 (PMID 19913605)
- NR1I3 (PMID 25938866)
- SHBG (PMID 25349334)

Butylbenzyl phthalate results in decreased expression of protein:
- CDH1, KRT7 (PMID 22552774)
- CDKN1A, PTEN (PMID 29864457)
- SIRT1, SIRT3 (PMID 26520405)
- ESR1 (PMID 30851587)
- PIP (PMID 25081364)

Butylbenzyl phthalate results in increased phosphorylation of protein:
- AKT1, EGFR, GSK3B, SRC (PMID 22552774)
- MAPK1, MAPK3 (PMID 25081364)

Butylbenzyl phthalate results in increased activity of protein:
- ESR1, ESR2 (PMID 28571686)
- NR1I2 (PMID 27551952)
- NR1I3 (PMID 28927721)
- PPARG (PMID 26172262)

Butylbenzyl phthalate affects the localization of protein:
- CTNNB1, TFAP2A (PMID 22552774)
- AHR (PMID 22138065)

Butylbenzyl phthalate results in decreased methylation of promoter:
- BCL2, CCND1 (PMID 35487445)
- ESR1 (PMID 16326419)

Butylbenzyl phthalate results in decreased activity of protein:
- AR (PMID 9846162)
- CYP19A1 (PMID 27825933)

Butylbenzyl phthalate results in increased methylation of promoter:
- CDKN2A, TP53 (PMID 35487445)

Butylbenzyl phthalate affects the phosphorylation of protein:
- AKT1 (PMID 29864457)

Butylbenzyl phthalate results in increased expression of protein alternative form:
- CASP3 (PMID 23220035)

Butylbenzyl phthalate affects the expression of protein:
- EIF4G1 (PMID 27992464)

Butylbenzyl phthalate results in decreased methylation of gene:
- ESR1 (PMID 22949852)

Butylbenzyl phthalate results in increased activity of protein alternative form:
- NR1I3 (PMID 27551952)

Butylbenzyl phthalate results in decreased secretion of protein:
- VEGFA (PMID 25016925)

Butylbenzyl phthalate results in increased secretion of protein:
- VEGFA (PMID 18252963)

Butylbenzyl phthalate results in increased stability of protein:
- ZEB1 (PMID 31212022)

Interactions in context:
- [dimethyl phthalate co-treated with diethyl phthalate co-treated with Dibutyl Phthalate co-treated with butylbenzyl phthalate co-treated with Diethylhexyl Phthalate] results in increased expression of ABCC2 mRNA (PMID 35739735)
- [dimethyl phthalate co-treated with diethyl phthalate co-treated with Dibutyl Phthalate co-treated with butylbenzyl phthalate co-treated with Diethylhexyl Phthalate] results in increased expression of ABCC3 mRNA (PMID 35739735)
- [dimethyl phthalate co-treated with diethyl phthalate co-treated with Dibutyl Phthalate co-treated with butylbenzyl phthalate co-treated with Diethylhexyl Phthalate] results in increased expression of ABCC4 mRNA (PMID 35739735)
- [dimethyl phthalate co-treated with diethyl phthalate co-treated with Dibutyl Phthalate co-treated with butylbenzyl phthalate co-treated with Diethylhexyl Phthalate] results in increased expression of ABCG2 mRNA (PMID 35739735)
- [diethyl phthalate co-treated with Diethylhexyl Phthalate co-treated with Dibutyl Phthalate co-treated with diisononyl phthalate co-treated with diisobutyl phthalate co-treated with butylbenzyl phthalate] affects the reaction [CGA protein affects the expression of ADAMTS1 mRNA] (PMID 37552060)
- butylbenzyl phthalate promotes the reaction [[Dexamethasone co-treated with 1-Methyl-3-isobutylxanthine co-treated with INS protein] results in increased expression of and results in increased secretion of ADIPOQ protein] (PMID 34864131)
- butylbenzyl phthalate promotes the reaction [[Dexamethasone co-treated with 1-Methyl-3-isobutylxanthine co-treated with INS protein] results in increased secretion of ADIPOQ protein] (PMID 31016361)
- butylbenzyl phthalate promotes the reaction [[Glucose co-treated with Dexamethasone co-treated with 1-Methyl-3-isobutylxanthine co-treated with INS1 protein] results in increased expression of ADIPOQ protein] (PMID 32407875)
- 3',4'-dimethoxyflavone inhibits the reaction [butylbenzyl phthalate results in increased expression of AHR mRNA] (PMID 22138065)
- 3',4'-dimethoxyflavone inhibits the reaction [butylbenzyl phthalate results in increased expression of AHR protein] (PMID 22138065)
- AHR mutant form inhibits the reaction [butylbenzyl phthalate results in increased expression of ARNT mRNA] (PMID 22138065)
- AHR mutant form inhibits the reaction [butylbenzyl phthalate results in increased expression of ARNT protein] (PMID 22138065)
- AHR mutant form inhibits the reaction [butylbenzyl phthalate results in increased expression of CYP1B1 mRNA] (PMID 22138065)
- AHR mutant form inhibits the reaction [butylbenzyl phthalate results in increased expression of CYP1B1 protein] (PMID 22138065)
- AHR protein affects the reaction [butylbenzyl phthalate results in increased expression of S1PR3 mRNA] (PMID 27129165)
- AHR protein affects the reaction [butylbenzyl phthalate results in increased expression of SPHK1 protein] (PMID 27129165)
- AHR protein affects the reaction [butylbenzyl phthalate results in increased phosphorylation of AKT1 protein] (PMID 25081364)
- AHR protein affects the reaction [butylbenzyl phthalate results in increased phosphorylation of MAPK1 protein] (PMID 25081364)
- AHR protein affects the reaction [butylbenzyl phthalate results in increased phosphorylation of MAPK3 protein] (PMID 25081364)
- [butylbenzyl phthalate affects the localization of AHR protein] which binds to ARNT protein (PMID 27129165)
- butylbenzyl phthalate binds to and results in increased activity of AHR protein (PMID 23220035)
- butylbenzyl phthalate promotes the reaction [AHR protein binds to ARNT protein] (PMID 22138065, 27129165)
- butylbenzyl phthalate promotes the reaction [AHR protein binds to CYP1B1 promoter] (PMID 22138065)
- butylbenzyl phthalate results in increased expression of and affects the localization of AHR protein (PMID 25081364, 27129165)
- [Diethylhexyl Phthalate co-treated with diisononyl phthalate co-treated with butylbenzyl phthalate co-treated with lead nitrate co-treated with Mercury] results in decreased expression of AHSG mRNA (PMID 32949613)
- HDAC6 mutant form inhibits the reaction [butylbenzyl phthalate results in increased phosphorylation of AKT1 protein] (PMID 22552774)
- Wortmannin inhibits the reaction [butylbenzyl phthalate results in increased phosphorylation of AKT1 protein] (PMID 25081364)
- butylbenzyl phthalate inhibits the reaction [[6-fluorotestosterone co-treated with Norgestrel] binds to and results in increased activity of AR protein] (PMID 33049310)
- butylbenzyl phthalate inhibits the reaction [Dihydrotestosterone binds to and results in increased activity of AR protein] (PMID 15840436, 20943248)
- butylbenzyl phthalate inhibits the reaction [Dihydrotestosterone results in increased activity of AR protein] (PMID 28571686)
- butylbenzyl phthalate inhibits the reaction [Stanozolol binds to and results in increased activity of AR protein] (PMID 29162470)
- 3',4'-dimethoxyflavone inhibits the reaction [butylbenzyl phthalate results in increased expression of ARNT mRNA] (PMID 22138065)
- 3',4'-dimethoxyflavone inhibits the reaction [butylbenzyl phthalate results in increased expression of ARNT protein] (PMID 22138065)
- 1,3-bis(4-hydroxyphenyl)-4-methyl-5-(4-(2-piperidinylethoxy)phenol)-1H-pyrazole inhibits the reaction [butylbenzyl phthalate results in decreased expression of ARNT2 mRNA] (PMID 21771643)
- ATM protein affects the reaction [butylbenzyl phthalate results in increased expression of ZEB1 protein] (PMID 31212022)
- [Diethylhexyl Phthalate co-treated with diisononyl phthalate co-treated with butylbenzyl phthalate co-treated with lead nitrate co-treated with Mercury] results in decreased expression of C4BPA mRNA (PMID 32949613)
- [Diethylhexyl Phthalate co-treated with diisononyl phthalate co-treated with butylbenzyl phthalate co-treated with lead nitrate co-treated with Mercury] results in decreased expression of CA9 mRNA (PMID 32949613)
- [Diethylhexyl Phthalate co-treated with diisononyl phthalate co-treated with butylbenzyl phthalate co-treated with lead nitrate co-treated with Mercury] results in decreased expression of CADM3 mRNA (PMID 32949613)
- [Diethylhexyl Phthalate co-treated with diisononyl phthalate co-treated with butylbenzyl phthalate co-treated with lead nitrate co-treated with Mercury] results in decreased expression of CASP14 mRNA (PMID 32949613)
- [Diethylhexyl Phthalate co-treated with diisononyl phthalate co-treated with butylbenzyl phthalate co-treated with lead nitrate co-treated with Mercury] results in decreased expression of CCL20 mRNA (PMID 32949613)
- MIR19A mRNA affects the reaction [butylbenzyl phthalate results in increased expression of CCND1 protein] (PMID 29864457)
- MIR19B1 mRNA affects the reaction [butylbenzyl phthalate results in increased expression of CCND1 protein] (PMID 29864457)
- MIR34A mRNA inhibits the reaction [butylbenzyl phthalate results in increased expression of CCND1 protein] (PMID 30243731)
- MIR19A mRNA affects the reaction [butylbenzyl phthalate results in decreased expression of CDKN1A protein] (PMID 29864457)
- MIR19B1 mRNA affects the reaction [butylbenzyl phthalate results in decreased expression of CDKN1A protein] (PMID 29864457)
- MIR34A mRNA inhibits the reaction [butylbenzyl phthalate results in decreased expression of CDKN1A protein] (PMID 30243731)
- butylbenzyl phthalate inhibits the reaction [CGA protein results in increased secretion of Dinoprostone] (PMID 25016925)
- butylbenzyl phthalate inhibits the reaction [CGA protein results in increased secretion of Progesterone] (PMID 25016925)
- Cyclic AMP inhibits the reaction [[diethyl phthalate co-treated with Diethylhexyl Phthalate co-treated with Dibutyl Phthalate co-treated with diisononyl phthalate co-treated with diisobutyl phthalate co-treated with butylbenzyl phthalate] inhibits the reaction [CGA protein results in increased expression of PGR mRNA]] (PMID 37552060)
- [diethyl phthalate co-treated with Diethylhexyl Phthalate co-treated with Dibutyl Phthalate co-treated with diisononyl phthalate co-treated with diisobutyl phthalate co-treated with butylbenzyl phthalate] affects the reaction [CGA protein results in increased expression of CXCR4 mRNA] (PMID 37552060)
- [diethyl phthalate co-treated with Diethylhexyl Phthalate co-treated with Dibutyl Phthalate co-treated with diisononyl phthalate co-treated with diisobutyl phthalate co-treated with butylbenzyl phthalate] affects the reaction [CGA protein results in increased expression of CYP11A1 mRNA] (PMID 37552060)
- [diethyl phthalate co-treated with Diethylhexyl Phthalate co-treated with Dibutyl Phthalate co-treated with diisononyl phthalate co-treated with diisobutyl phthalate co-treated with butylbenzyl phthalate] affects the reaction [CGA protein results in increased expression of HSD3B2 mRNA] (PMID 37552060)
- [diethyl phthalate co-treated with Diethylhexyl Phthalate co-treated with Dibutyl Phthalate co-treated with diisononyl phthalate co-treated with diisobutyl phthalate co-treated with butylbenzyl phthalate] affects the reaction [CGA protein results in increased expression of PTX3 mRNA] (PMID 37552060)
- [diethyl phthalate co-treated with Diethylhexyl Phthalate co-treated with Dibutyl Phthalate co-treated with diisononyl phthalate co-treated with diisobutyl phthalate co-treated with butylbenzyl phthalate] inhibits the reaction [CGA protein results in increased expression of PGR mRNA] (PMID 37552060)
- [diethyl phthalate co-treated with Diethylhexyl Phthalate co-treated with Dibutyl Phthalate co-treated with diisononyl phthalate co-treated with diisobutyl phthalate co-treated with butylbenzyl phthalate] inhibits the reaction [CGA protein results in increased expression of RGS2 mRNA] (PMID 37552060)
- [diethyl phthalate co-treated with Diethylhexyl Phthalate co-treated with Dibutyl Phthalate co-treated with diisononyl phthalate co-treated with diisobutyl phthalate co-treated with butylbenzyl phthalate] inhibits the reaction [CGA protein results in increased expression of STAR mRNA] (PMID 37552060)
- Fulvestrant inhibits the reaction [butylbenzyl phthalate results in decreased expression of COMT mRNA] (PMID 24040167)
- [Diethylhexyl Phthalate co-treated with diisononyl phthalate co-treated with butylbenzyl phthalate co-treated with lead nitrate co-treated with Mercury] results in decreased expression of CPS1 mRNA (PMID 32949613)
- [Diethylhexyl Phthalate co-treated with diisononyl phthalate co-treated with butylbenzyl phthalate co-treated with lead nitrate co-treated with Mercury] results in decreased expression of CRP mRNA (PMID 32949613)
- HDAC6 mutant form inhibits the reaction [butylbenzyl phthalate affects the localization of CTNNB1 protein] (PMID 22552774)
- trichostatin A inhibits the reaction [butylbenzyl phthalate affects the localization of CTNNB1 protein] (PMID 22552774)
- [Diethylhexyl Phthalate co-treated with diisononyl phthalate co-treated with butylbenzyl phthalate co-treated with lead nitrate co-treated with Mercury] results in decreased expression of CXCL13 mRNA (PMID 32949613)
- butylbenzyl phthalate results in increased expression of and results in increased activity of CYP19A1 protein (PMID 31016752)
- Fulvestrant inhibits the reaction [butylbenzyl phthalate results in increased activity of CYP19A1 protein] (PMID 31016752)
- 3',4'-dimethoxyflavone inhibits the reaction [butylbenzyl phthalate results in increased expression of CYP1B1 mRNA] (PMID 22138065)
- 3',4'-dimethoxyflavone inhibits the reaction [butylbenzyl phthalate results in increased expression of CYP1B1 protein] (PMID 22138065)
- [Diethylhexyl Phthalate co-treated with diisononyl phthalate co-treated with butylbenzyl phthalate co-treated with lead nitrate co-treated with Mercury] results in increased expression of CYP2A6 mRNA (PMID 32949613)
- [Diethylhexyl Phthalate co-treated with diisononyl phthalate co-treated with butylbenzyl phthalate co-treated with lead nitrate co-treated with Mercury] results in decreased expression of DKK1 mRNA (PMID 32949613)
- [Diethylhexyl Phthalate co-treated with diisononyl phthalate co-treated with butylbenzyl phthalate co-treated with lead nitrate co-treated with Mercury] results in decreased expression of DPT mRNA (PMID 32949613)
- Fulvestrant inhibits the reaction [butylbenzyl phthalate results in increased phosphorylation of EGFR protein] (PMID 22552774)
- EIF4E protein binds to butylbenzyl phthalate (PMID 27992464)
- butylbenzyl phthalate results in increased expression of and affects the phosphorylation of EIF4EBP1 protein (PMID 27992464)
- butylbenzyl phthalate binds to and results in increased activity of ESR1 protein (PMID 15840436, 29162470, 33049310)
- butylbenzyl phthalate inhibits the reaction [Estradiol results in increased activity of ESR1 protein] (PMID 28571686)
- Oxygen deficiency promotes the reaction [butylbenzyl phthalate results in decreased expression of ESR1 mRNA] (PMID 30851587)
- Oxygen deficiency promotes the reaction [butylbenzyl phthalate results in decreased expression of ESR1 protein] (PMID 30851587)
- Tamoxifen inhibits the reaction [butylbenzyl phthalate binds to and results in increased activity of ESR1 protein] (PMID 15840436)
- butylbenzyl phthalate binds to and results in decreased activity of ESR2 protein (PMID 15840436)
- butylbenzyl phthalate binds to and results in increased activity of ESR2 protein (PMID 15840436)
- butylbenzyl phthalate inhibits the reaction [Estradiol results in increased activity of ESR2 protein] (PMID 28571686)
- butylbenzyl phthalate promotes the reaction [ETS1 protein binds to MMP3 promoter] (PMID 33965509)
- butylbenzyl phthalate promotes the reaction [NR1I2 protein binds to ETS1 protein] (PMID 33965509)
- butylbenzyl phthalate results in increased localization of and results in increased activity of ETS1 protein (PMID 33965509)
- [FLG gene polymorphism affects the susceptibility to butylbenzyl phthalate] which affects the abundance of mono-benzyl phthalate (PMID 24380925)
- HDAC6 mutant form inhibits the reaction [butylbenzyl phthalate results in increased phosphorylation of GSK3B protein] (PMID 22552774)
- [Diethylhexyl Phthalate co-treated with diisononyl phthalate co-treated with butylbenzyl phthalate co-treated with lead nitrate co-treated with Mercury] results in increased expression of GSTA2 mRNA (PMID 32949613)
- butylbenzyl phthalate promotes the reaction [TFAP2A protein binds to HDAC6 promoter] (PMID 22552774)
- [butylbenzyl phthalate promotes the reaction [TFAP2A protein binds to HDAC6 promoter]] which results in increased expression of HDAC6 mRNA (PMID 22552774, 22552774)
- HDAC6 mutant form inhibits the reaction [butylbenzyl phthalate promotes the reaction [[TCF4 protein binds to LEF1 protein] which binds to VIM protein]] (PMID 22552774)
- HDAC6 mutant form inhibits the reaction [butylbenzyl phthalate results in decreased expression of KRT7 protein] (PMID 22552774)
- HDAC6 mutant form inhibits the reaction [butylbenzyl phthalate results in increased expression of VIM protein] (PMID 22552774)
- HDAC6 results in increased susceptibility to butylbenzyl phthalate (PMID 22552774)
- TFAP2A mutant form inhibits the reaction [butylbenzyl phthalate results in increased expression of HDAC6 protein] (PMID 22552774)
- [Diethylhexyl Phthalate co-treated with diisononyl phthalate co-treated with butylbenzyl phthalate co-treated with lead nitrate co-treated with Mercury] results in decreased expression of IGFBP1 mRNA (PMID 32949613)
- butylbenzyl phthalate promotes the reaction [[Dexamethasone co-treated with 1-Methyl-3-isobutylxanthine co-treated with INS protein] results in decreased secretion of TNFRSF11B protein] (PMID 31016361)
- butylbenzyl phthalate promotes the reaction [[TCF4 protein binds to LEF1 protein] which binds to VIM protein] (PMID 22552774)
- trichostatin A inhibits the reaction [butylbenzyl phthalate promotes the reaction [[TCF4 protein binds to LEF1 protein] which binds to VIM protein]] (PMID 22552774)
- [Diethylhexyl Phthalate co-treated with diisononyl phthalate co-treated with butylbenzyl phthalate co-treated with lead nitrate co-treated with Mercury] results in decreased expression of LUM mRNA (PMID 32949613)
- 2-(2-amino-3-methoxyphenyl)-4H-1-benzopyran-4-one inhibits the reaction [butylbenzyl phthalate results in increased phosphorylation of MAPK1 protein] (PMID 27129165)
- 2-(2-amino-3-methoxyphenyl)-4H-1-benzopyran-4-one inhibits the reaction [butylbenzyl phthalate results in increased phosphorylation of MAPK3 protein] (PMID 27129165)
- [butylbenzyl phthalate results in increased abundance of mono-benzyl phthalate] which affects the secretion of MIR126 (PMID 33885134)
- [butylbenzyl phthalate results in increased abundance of mono-benzyl phthalate] which affects the secretion of MIR127 (PMID 33885134)
- [butylbenzyl phthalate results in increased abundance of mono-benzyl phthalate] which affects the secretion of MIR143 (PMID 33885134)
- [butylbenzyl phthalate results in increased abundance of mono-benzyl phthalate] which affects the secretion of MIR150 (PMID 33885134)
- [butylbenzyl phthalate results in increased abundance of mono-benzyl phthalate] which affects the secretion of MIR193A (PMID 33885134)
- MIR19A mRNA affects the reaction [butylbenzyl phthalate results in decreased expression of PTEN protein] (PMID 29864457)
- MIR19A mRNA affects the reaction [butylbenzyl phthalate results in increased expression of PCNA protein] (PMID 29864457)
- MIR19B1 mRNA affects the reaction [butylbenzyl phthalate results in decreased expression of PTEN protein] (PMID 29864457)
- MIR19B1 mRNA affects the reaction [butylbenzyl phthalate results in increased expression of PCNA protein] (PMID 29864457)
- [butylbenzyl phthalate results in increased abundance of mono-benzyl phthalate] which affects the secretion of MIR221 (PMID 33885134)
- [butylbenzyl phthalate results in increased abundance of mono-benzyl phthalate] which affects the secretion of MIR25 (PMID 33885134)
- [butylbenzyl phthalate results in increased abundance of mono-benzyl phthalate] which affects the secretion of MIR320A (PMID 33885134)
- [butylbenzyl phthalate results in increased abundance of mono-benzyl phthalate] which affects the secretion of MIR324 (PMID 33885134)
- [butylbenzyl phthalate results in increased abundance of mono-benzyl phthalate] which affects the secretion of MIR328 (PMID 33885134)
- [butylbenzyl phthalate results in increased abundance of mono-benzyl phthalate] which affects the secretion of MIR345 (PMID 33885134)
- MIR34A mRNA inhibits the reaction [butylbenzyl phthalate results in increased expression of MYC protein] (PMID 30243731)
- MIR34A mRNA inhibits the reaction [butylbenzyl phthalate results in increased expression of PCNA protein] (PMID 30243731)
- [butylbenzyl phthalate results in increased abundance of mono-benzyl phthalate] which affects the secretion of MIR376A1 (PMID 33885134)
- [butylbenzyl phthalate results in increased abundance of mono-benzyl phthalate] which affects the secretion of MIR451A (PMID 33885134)
- [butylbenzyl phthalate results in increased abundance of mono-benzyl phthalate] which affects the secretion of MIR483 (PMID 33885134)
- [butylbenzyl phthalate results in increased abundance of mono-benzyl phthalate] which affects the secretion of MIR532 (PMID 33885134)
- [butylbenzyl phthalate results in increased abundance of mono-benzyl phthalate] which affects the secretion of MIR572 (PMID 33885134)
- [butylbenzyl phthalate results in increased abundance of mono-benzyl phthalate] which affects the secretion of MIR574 (PMID 33885134)
- MIR655 mRNA inhibits the reaction [butylbenzyl phthalate results in increased expression of ZEB1 protein] (PMID 31212022)
- [Diethylhexyl Phthalate co-treated with diisononyl phthalate co-treated with butylbenzyl phthalate co-treated with lead nitrate co-treated with Mercury] results in decreased expression of MIR675 mRNA (PMID 32949613)
- [butylbenzyl phthalate results in increased abundance of mono-benzyl phthalate] which affects the secretion of MIR99B (PMID 33885134)
- ZEB1 protein affects the reaction [butylbenzyl phthalate results in increased expression of MMP2 protein] (PMID 31212022)
